Gly-Leu (cpd15604) in ModelSEED biochemistry

formula C8H16N2O3, charge 0, mass 188.0

Formed in:
- ATP + Glycine + L-Leucine <=> ADP + Phosphate + H+ + Gly-Leu (rxn09901)
- H2O [inside] + ATP [inside] + Gly-Leu [outside] => ADP [inside] + Phosphate [inside] + H+ [inside] + Gly-Leu [inside] (rxn12849, EC 3.A.1.5.-)
Consumed in:
- H2O + Gly-Leu <=> Glycine + L-Leucine (rxn12845, EC 3.4.11.2)